Pathway: isopentenyl diphosphate biosynthesis via DXP pathway
Organism: Buchnera aphidicola subsp. Acyrthosiphon pisum (strain Tuc7)

Class: Isoprenoid biosynthesis

Sub-pathway: isopentenyl diphosphate from 1-deoxy-D-xylulose 5-phosphate
Step 1 of 6: 1-deoxy-D-xylulose 5-phosphate reductoisomerase, gene dxr (BUAPTUC7_232), UniProt B8D7D6, EC 1.1.1.267
  1-deoxy-D-xylulose 5-phosphate + NADPH + H(+) => 2-C-methyl-D-erythritol 4-phosphate + NADP(+) [RHEA:13717]
  Cofactors: Mg(2+), Mn(2+)
  Evidence for the pathway: by sequence model
Step 4 of 6: 2-C-methyl-D-erythritol 2,4-cyclodiphosphate synthase, gene ispF (BUAPTUC7_413), UniProt B8D7U9, EC 4.6.1.12
  4-CDP-2-C-methyl-D-erythritol 2-phosphate = 2-C-methyl-D-erythritol 2,4-cyclic diphosphate + CMP [RHEA:23864]
  Cofactors: a divalent metal cation
  Function: Involved in the biosynthesis of isopentenyl diphosphate (IPP) and dimethylallyl diphosphate (DMAPP), two major building blocks of isoprenoid compounds. Catalyzes the conversion of 4-diphosphocytidyl-2-C-methyl-D-erythritol 2-phosphate (CDP-ME2P) to 2-C-methyl-D-erythritol 2,4-cyclodiphosphate (ME-CPP) with a corresponding release of cytidine 5-monophosphate (CMP).
  Evidence for the pathway: by sequence model
Step 6 of 6: 4-hydroxy-3-methylbut-2-enyl diphosphate reductase, gene ispH (BUAPTUC7_146), UniProt B8D752, EC 1.17.7.4
  isopentenyl diphosphate + 2 oxidized [2Fe-2S]-[ferredoxin] + H2O = (2E)-4-hydroxy-3-methylbut-2-enyl diphosphate + 2 reduced [2Fe-2S]-[ferredoxin] + 2 H(+) [RHEA:24488]
  dimethylallyl diphosphate + 2 oxidized [2Fe-2S]-[ferredoxin] + H2O = (2E)-4-hydroxy-3-methylbut-2-enyl diphosphate + 2 reduced [2Fe-2S]-[ferredoxin] + 2 H(+) [RHEA:24825]
  Cofactors: [4Fe-4S] cluster
  Evidence for the pathway: by sequence model
